MNXR166274: (S)-limonene 7-monooxygenase

Reaction: reduced [NADPH--hemoprotein reductase] (MNXM1090405) + (4S)-limonene (MNXM1372148) + O2 (MNXM735438) = oxidized [NADPH--hemoprotein reductase] (MNXM1090406) + (4S)-perillyl alcohol (MNXM731537) + H2O (WATER)
Not balanced or not checked.
Compounds:
- reduced [NADPH--hemoprotein reductase] (MNXM1090405; rheaG:11964)
- (4S)-limonene (MNXM1372148; chebi:15383), C10H16, charge 0, SMILES C=C(C)[C@@H]1CC=C(C)CC1
- O2 (MNXM735438; chebi:15379), O2, charge 0, SMILES O=O
- oxidized [NADPH--hemoprotein reductase] (MNXM1090406; rheaG:11965)
- (4S)-perillyl alcohol (MNXM731537; chebi:10782), C10H16O, charge 0, SMILES C=C(C)[C@@H]1CC=C(CO)CC1
- H2O (WATER; mnx:WATER), H2O, charge 0, SMILES [H]O[H]
EC numbers: 1.14.14.52 ((S)-limonene 7-monooxygenase)

The same reaction in each source database:
- Rhea 23432: (4S)-limonene + reduced [NADPH--hemoprotein reductase] + O2 = (4S)-perillyl alcohol + oxidized [NADPH--hemoprotein reductase] + H2O + H(+)
